iS_1188: Transport, Inner Membrane (part 1 of 2)
Organism: Shigella flexneri 2a str. 2457T
296 reactions and 194 genes.

- 2,3-diaminopropionate [periplasm] + H+ [periplasm] → 2,3-diaminopropionate [cytosol] + H+ [cytosol]. 2,3-diaminopropionate transport in via proton symport, no gene assigned. MetaNetX MNXR94727.
- 2-dodecanoyl-sn-glycerol 3-phosphate [periplasm] → 2-dodecanoyl-sn-glycerol 3-phosphate [cytosol]. 2-Acyl-sn-glycero-3-phosphatidate (n-C12:0) transporter via facilitated diffusion (periplasm), encoded by ygeD [S3043]. MetaNetX MNXR94743.
- 2-tetradecanoyl-sn-glycerol 3-phosphate [periplasm] → 2-tetradecanoyl-sn-glycerol 3-phosphate [cytosol]. 2-Acyl-sn-glycero-3-phosphatidate (n-C14:0) transporter via facilitated diffusion (periplasm), encoded by ygeD [S3043]. MetaNetX MNXR94744.
- 2-tetradec-7-enoyl-sn-glycerol 3-phosphate [periplasm] → 2-tetradec-7-enoyl-sn-glycerol 3-phosphate [cytosol]. 2-Acyl-sn-glycero-3-phosphatidate (n-C14:1) transporter via facilitated diffusion (periplasm), encoded by ygeD [S3043]. MetaNetX MNXR94745.
- 2-hexadecanoyl-sn-glycerol 3-phosphate [periplasm] → 2-hexadecanoyl-sn-glycerol 3-phosphate [cytosol]. 2-Acyl-sn-glycero-3-phosphatidate (n-C16:0) transporter via facilitated diffusion (periplasm), encoded by ygeD [S3043]. MetaNetX MNXR94746.
- 2-hexadec-9-enoyl-sn-glycerol 3-phosphate [periplasm] → 2-hexadec-9-enoyl-sn-glycerol 3-phosphate [cytosol]. 2-Acyl-sn-glycero-3-phosphatidate (n-C16:1) transporter via facilitated diffusion (periplasm), encoded by ygeD [S3043]. MetaNetX MNXR94747.
- 2-octadecanoyl-sn-glycerol 3-phosphate [periplasm] → 2-octadecanoyl-sn-glycerol 3-phosphate [cytosol]. 2-Acyl-sn-glycero-3-phosphatidate (n-C18:0) transporter via facilitated diffusion (periplasm), encoded by ygeD [S3043]. MetaNetX MNXR94748.
- 2-octadec-11-enoyl-sn-glycerol 3-phosphate [periplasm] → 2-octadec-11-enoyl-sn-glycerol 3-phosphate [cytosol]. 2-Acyl-sn-glycero-3-phosphatidate (n-C18:1) transporter via facilitated diffusion (periplasm), encoded by ygeD [S3043]. MetaNetX MNXR94749.
- 2-Acyl-sn-glycero-3-phosphoethanolamine (n-C12:0) [periplasm] → 2-Acyl-sn-glycero-3-phosphoethanolamine (n-C12:0) [cytosol]. 2-Acyl-sn-glycero-3-phosphoethanolamine (n-C12:0) transporter via facilitated diffusion (periplasm), encoded by ygeD [S3043]. MetaNetX MNXR94750.
- 2-Acyl-sn-glycero-3-phosphoethanolamine (n-C14:0) [periplasm] → 2-Acyl-sn-glycero-3-phosphoethanolamine (n-C14:0) [cytosol]. 2-Acyl-sn-glycero-3-phosphoethanolamine (n-C14:0) transporter via facilitated diffusion (periplasm), encoded by ygeD [S3043]. MetaNetX MNXR94751.
- 2-Acyl-sn-glycero-3-phosphoethanolamine (n-C14:1) [periplasm] → 2-Acyl-sn-glycero-3-phosphoethanolamine (n-C14:1) [cytosol]. 2-Acyl-sn-glycero-3-phosphoethanolamine (n-C14:1) transporter via facilitated diffusion (periplasm), encoded by ygeD [S3043]. MetaNetX MNXR94752.
- 2-Acyl-sn-glycero-3-phosphoethanolamine (n-C16:0) [periplasm] → 2-Acyl-sn-glycero-3-phosphoethanolamine (n-C16:0) [cytosol]. 2-Acyl-sn-glycero-3-phosphoethanolamine (n-C16:0) transporter via facilitated diffusion (periplasm), encoded by ygeD [S3043]. MetaNetX MNXR94753.
- 2-Acyl-sn-glycero-3-phosphoethanolamine (n-C16:1) [periplasm] → 2-Acyl-sn-glycero-3-phosphoethanolamine (n-C16:1) [cytosol]. 2-Acyl-sn-glycero-3-phosphoethanolamine (n-C16:1) transporter via facilitated diffusion (periplasm), encoded by ygeD [S3043]. MetaNetX MNXR94754.
- 2-Acyl-sn-glycero-3-phosphoethanolamine (n-C18:0) [periplasm] → 2-Acyl-sn-glycero-3-phosphoethanolamine (n-C18:0) [cytosol]. 2-Acyl-sn-glycero-3-phosphoethanolamine (n-C18:0) transporter via facilitated diffusion (periplasm), encoded by ygeD [S3043]. MetaNetX MNXR94755.
- 2-Acyl-sn-glycero-3-phosphoethanolamine (n-C18:1) [periplasm] → 2-Acyl-sn-glycero-3-phosphoethanolamine (n-C18:1) [cytosol]. 2-Acyl-sn-glycero-3-phosphoethanolamine (n-C18:1) transporter via facilitated diffusion (periplasm), encoded by ygeD [S3043]. MetaNetX MNXR94756.
- 2-Acyl-sn-glycero-3-phosphoglycerol (n-C12:0) [periplasm] → 2-Acyl-sn-glycero-3-phosphoglycerol (n-C12:0) [cytosol]. 2-Acyl-sn-glycero-3-phosphoglycerol (n-C12:0) transporter via facilitated diffusion (periplasm), encoded by ygeD [S3043]. MetaNetX MNXR94764.
- 2-Acyl-sn-glycero-3-phosphoglycerol (n-C14:0) [periplasm] → 2-Acyl-sn-glycero-3-phosphoglycerol (n-C14:0) [cytosol]. 2-Acyl-sn-glycero-3-phosphoglycerol (n-C14:0) transporter via facilitated diffusion (periplasm), encoded by ygeD [S3043]. MetaNetX MNXR94765.
- 2-Acyl-sn-glycero-3-phosphoglycerol (n-C14:1) [periplasm] → 2-Acyl-sn-glycero-3-phosphoglycerol (n-C14:1) [cytosol]. 2-Acyl-sn-glycero-3-phosphoglycerol (n-C14:1) transporter via facilitated diffusion (periplasm), encoded by ygeD [S3043]. MetaNetX MNXR94766.
- 2-Acyl-sn-glycero-3-phosphoglycerol (n-C16:0) [periplasm] → 2-Acyl-sn-glycero-3-phosphoglycerol (n-C16:0) [cytosol]. 2-Acyl-sn-glycero-3-phosphoglycerol (n-C16:0) transporter via facilitated diffusion (periplasm), encoded by ygeD [S3043]. MetaNetX MNXR94767.
- 1,2-Diacyl-sn-glycerol (didodecanoyl, n-C12:0) [periplasm] → 1,2-Diacyl-sn-glycerol (didodecanoyl, n-C12:0) [cytosol]. 1,2 diacylglycerol transport via flipping (periplasm to cytoplasm, n-C12:0), no gene assigned. MetaNetX MNXR94675.
- 1,2-Diacyl-sn-glycerol (ditetradecanoyl, n-C14:0) [periplasm] → 1,2-Diacyl-sn-glycerol (ditetradecanoyl, n-C14:0) [cytosol]. 1,2 diacylglycerol transport via flipping (periplasm to cytoplasm, n-C14:0), no gene assigned. MetaNetX MNXR94676.
- 2-Acyl-sn-glycero-3-phosphoglycerol (n-C16:1) [periplasm] → 2-Acyl-sn-glycero-3-phosphoglycerol (n-C16:1) [cytosol]. 2-Acyl-sn-glycero-3-phosphoglycerol (n-C16:1) transporter via facilitated diffusion (periplasm), encoded by ygeD [S3043]. MetaNetX MNXR94768.
- 2-Acyl-sn-glycero-3-phosphoglycerol (n-C18:0) [periplasm] → 2-Acyl-sn-glycero-3-phosphoglycerol (n-C18:0) [cytosol]. 2-Acyl-sn-glycero-3-phosphoglycerol (n-C18:0) transporter via facilitated diffusion (periplasm), encoded by ygeD [S3043]. MetaNetX MNXR94769.
- 1,2-Diacyl-sn-glycerol (ditetradec-7-enoyl, n-C14:1) [periplasm] → 1,2-Diacyl-sn-glycerol (ditetradec-7-enoyl, n-C14:1) [cytosol]. 1,2 diacylglycerol transport via flipping (periplasm to cytoplasm, n-C14:1), no gene assigned. MetaNetX MNXR94677.
- 2-Acyl-sn-glycero-3-phosphoglycerol (n-C18:1) [periplasm] → 2-Acyl-sn-glycero-3-phosphoglycerol (n-C18:1) [cytosol]. 2-Acyl-sn-glycero-3-phosphoglycerol (n-C18:1) transporter via facilitated diffusion (periplasm), encoded by ygeD [S3043]. MetaNetX MNXR94770.
- 1,2-Diacyl-sn-glycerol (dihexadecanoyl, n-C16:0) [periplasm] → 1,2-Diacyl-sn-glycerol (dihexadecanoyl, n-C16:0) [cytosol]. 1,2 diacylglycerol transport via flipping (periplasm to cytoplasm, n-C16:0), no gene assigned. MetaNetX MNXR94678.
- 1,2-Diacyl-sn-glycerol (dihexadec-9-enoyl, n-C16:1) [periplasm] → 1,2-Diacyl-sn-glycerol (dihexadec-9-enoyl, n-C16:1) [cytosol]. 1,2 diacylglycerol transport via flipping (periplasm to cytoplasm, n-C16:1), no gene assigned. MetaNetX MNXR94679.
- 1,2-Diacyl-sn-glycerol (dioctadecanoyl, n-C18:0) [periplasm] → 1,2-Diacyl-sn-glycerol (dioctadecanoyl, n-C18:0) [cytosol]. 1,2 diacylglycerol transport via flipping (periplasm to cytoplasm, n-C18:0), no gene assigned. MetaNetX MNXR94680.
- 1,2-Diacyl-sn-glycerol (dioctadec-11-enoyl, n-C18:1) [periplasm] → 1,2-Diacyl-sn-glycerol (dioctadec-11-enoyl, n-C18:1) [cytosol]. 1,2 diacylglycerol transport via flipping (periplasm to cytoplasm, n-C18:1), no gene assigned. MetaNetX MNXR94681.
- (R)-Propane-1,2-diol [periplasm] ⇌ (R)-Propane-1,2-diol [cytosol]. (R)-Propane-1,2-diol facilitated transport (periplasm), no gene assigned. MetaNetX MNXR94683.
- (S)-Propane-1,2-diol [periplasm] ⇌ (S)-Propane-1,2-diol [cytosol]. (S)-Propane-1,2-diol facilitated transport (periplasm), no gene assigned. MetaNetX MNXR94684.
- 1,4-alpha-D-glucan [periplasm] + ATP [cytosol] + H2O [cytosol] → 1,4-alpha-D-glucan [cytosol] + ADP [cytosol] + H+ [cytosol] + Phosphate [cytosol]. 1,4-alpha-D-glucan transport via ABC system (periplasm), encoded by malE [S3560] and malF [S3559] and malG [S3558] and malK [S3561]. MetaNetX MNXR94693.
- 3-Hydroxypropanoate [cytosol] + H+ [cytosol] → 3-Hydroxypropanoate [periplasm] + H+ [periplasm]. 3-hydroxypropionate transport via proton symport (periplasm), no gene assigned. MetaNetX MNXR94905.
- N-Acetyl-D-glucosamine [periplasm] + Phosphoenolpyruvate [cytosol] → N-Acetyl-D-glucosamine 6-phosphate [cytosol] + Pyruvate [cytosol]. N-Acetyl-D-glucosamine transport via PEP:Pyr PTS  (periplasm), encoded by (crr [S2618] and ptsG [S1185] and ptsH [S2616] and ptsI [S2617]) or (nagE [S0625] and ptsH [S2616] and ptsI [S2617]). MetaNetX MNXR95253.
- H+ [periplasm] + Pyruvate [periplasm] ⇌ H+ [cytosol] + Pyruvate [cytosol]. Pyruvate reversible transport via proton symport (periplasm), no gene assigned. MetaNetX MNXR103385.
- N-Acetyl-D-mannosamine [periplasm] + Phosphoenolpyruvate [cytosol] → N-Acetyl-D-mannosamine 6-phosphate [cytosol] + Pyruvate [cytosol]. N-acetyl-D-mannosamine transport via PTS  (periplasm), encoded by manX [S1526] and manY [S1525] and manZ [S1524] and ptsH [S2616] and ptsI [S2617]. MetaNetX MNXR95275.
- N-Acetylmuramate [periplasm] + Phosphoenolpyruvate [cytosol] → N-acetylmuramate 6-phosphate [cytosol] + Pyruvate [cytosol]. N-acetylmuramate transport via PEP:Pyr PTS (periplasm), encoded by crr [S2618] and S2630 and ptsH [S2616] and ptsI [S2617]. MetaNetX MNXR95278.
- 5-Methylthio-D-ribose [cytosol] + H+ [cytosol] → 5-Methylthio-D-ribose [periplasm] + H+ [periplasm]. 5-Methylthio-D-ribose transport via proton symport (periplasm), no gene assigned. MetaNetX MNXR95090.
- N-Acetylneuraminate [periplasm] + H+ [periplasm] → N-Acetylneuraminate [cytosol] + H+ [cytosol]. N-acetylneuraminate proton symport (periplasm), encoded by nanT [S3477]. Rhea 28990, 28989; MetaNetX MNXR95291.
- O-Acetyl-L-serine [cytosol] → O-Acetyl-L-serine [periplasm]. O-Acetyl-L-serine export via facilitated transport, encoded by yfiK [S2813] or ydeD [S1688]. Rhea 29659, 29660; MetaNetX MNXR95416.
- Acetate [periplasm] + H+ [periplasm] ⇌ Acetate [cytosol] + H+ [cytosol]. Acetate reversible transport via proton symport (periplasm), no gene assigned. MetaNetX MNXR95429.
- Acetate [periplasm] + Sodium [periplasm] → Acetate [cytosol] + Sodium [cytosol]. Na+/Acetate symport (periplasm), encoded by yjcG [S3594]. MetaNetX MNXR95430.
- Adenine [periplasm] + H+ [periplasm] ⇌ Adenine [cytosol] + H+ [cytosol]. Adenine transport via proton symport (reversible) (periplasm), encoded by yicE [S4075] or yicO [S3971]. Rhea 28722, 28720; MetaNetX MNXR95446.
- L-Alanine [periplasm] + ATP [cytosol] + H2O [cytosol] → ADP [cytosol] + L-Alanine [cytosol] + H+ [cytosol] + Phosphate [cytosol]. L-alanine transport via ABC system (periplasm), encoded by livF [S4291] and livG [S4290] and livH [S4288] and livJ [S4285] and livM [S4289]. MetaNetX MNXR95703.
- L-Alanine [periplasm] + H+ [periplasm] ⇌ L-Alanine [cytosol] + H+ [cytosol]. L-alanine transport in via proton symport (periplasm), no gene assigned. Rhea 29446, 29444; MetaNetX MNXR95704.
- L-Alanine [periplasm] + H+ [periplasm] → L-Alanine [cytosol] + H+ [cytosol]. L-alanine transport in via proton symport (periplasm), encoded by cycA [S4543]. Rhea 29446, 29444; MetaNetX MNXR95704.
- Adenosine [periplasm] + H+ [periplasm] → Adenosine [cytosol] + H+ [cytosol]. Adenosine transport in via proton symport (periplasm), encoded by nupG [S3164] or nupC [S2598]. Rhea 29988, 29990; MetaNetX MNXR95461.
- Adenosylcobalamin [periplasm] + ATP [cytosol] + H2O [cytosol] → Adenosylcobalamin [cytosol] + ADP [cytosol] + H+ [cytosol] + Phosphate [cytosol]. Adenosylcobalamin transport via ABC system (periplasm), encoded by btuC [S1637] and btuD [S1639] and yadT [S0153]. MetaNetX MNXR95471.
- 2-Oxoglutarate [periplasm] + H+ [periplasm] ⇌ 2-Oxoglutarate [cytosol] + H+ [cytosol]. 2-oxoglutarate reversible transport via symport (periplasm), encoded by kgtP [S2822]. Rhea 29011, 29013; MetaNetX MNXR95661.
- D-Alanyl-D-alanine [periplasm] + ATP [cytosol] + H2O [cytosol] → ADP [cytosol] + D-Alanyl-D-alanine [cytosol] + H+ [cytosol] + Phosphate [cytosol]. D-alanyl-D-alanine (DalaDala) transport via ABC system (periplasm), encoded by dppA [S4191] and dppB [S4192] and dppC [S4193] and dppD [S4194] and dppF [S4195]. MetaNetX MNXR95677.
- Aerobactin [periplasm] + ATP [cytosol] + H2O [cytosol] → ADP [cytosol] + Aerobactin [cytosol] + H+ [cytosol] + Phosphate [cytosol]. Aerobactin transport via ABC system (periplasm), encoded by fhuB [S0148] and fhuC [S0146] and fhuD [S0147]. MetaNetX MNXR95927.
- Arbutin [periplasm] + Phosphoenolpyruvate [cytosol] → Arbutin 6-phosphate [cytosol] + Pyruvate [cytosol]. Arbutin transport via PEP:Pyr PTS (periplasm), encoded by bglF [S4039] and ptsH [S2616] and ptsI [S2617]. Rhea 34944, 34945; MetaNetX MNXR95932.
- ATP [cytosol] + Cobinamide [periplasm] + H2O [cytosol] → ADP [cytosol] + Cobinamide [cytosol] + H+ [cytosol] + Phosphate [cytosol]. Cobinamide transport via ABC system (uptake, periplasm) (EC 3.6.3.33), encoded by btuC [S1637] and btuD [S1639] and yadT [S0153]. MetaNetX MNXR96467.
- L-Ascorbate [periplasm] + Phosphoenolpyruvate [cytosol] → L-ascorbate-6-phosphate [cytosol] + Pyruvate [cytosol]. L-ascorbate transport via PEP:Pyr PTS (periplasm), encoded by ptsH [S2616] and ptsI [S2617] and ptxA [S4620] and sgaB [S4619] and sgaT [S4618]. MetaNetX MNXR138069.
- ATP [cytosol] + Cob(I)alamin [periplasm] + H2O [cytosol] → ADP [cytosol] + Cob(I)alamin [cytosol] + H+ [cytosol] + Phosphate [cytosol]. Cob(1)alamin transport via ABC system (periplasm) (EC 3.6.3.33), encoded by btuC [S1637] and btuD [S1639] and yadT [S0153]. MetaNetX MNXR96471.
- L-Asparagine [periplasm] + ATP [cytosol] + H2O [cytosol] → ADP [cytosol] + L-Asparagine [cytosol] + H+ [cytosol] + Phosphate [cytosol]. L-asparagine transport via ABC system (periplasm), no gene assigned. MetaNetX MNXR96065.
- Arsenite [cytosol] + ATP [cytosol] + H2O [cytosol] → ADP [cytosol] + Arsenite [periplasm] + H+ [cytosol] + Phosphate [cytosol]. Arsenite efflux via ATP hydrolysis (periplasm) (EC 3.6.3.16), encoded by arsB [S4233]. Rhea 11351, 11348; MetaNetX MNXR96072.
- L-Aspartate [periplasm] + ATP [cytosol] + H2O [cytosol] → ADP [cytosol] + L-Aspartate [cytosol] + H+ [cytosol] + Phosphate [cytosol]. L-aspartate transport via ABC system (periplasm) (EC 3.6.3.21), encoded by ybeJ [S0648] and gltJ [S0649] and gltK [S0650] and gltL [S0651]. Rhea 29039, 29040; MetaNetX MNXR96103.
- L-Aspartate [periplasm] + H+ [periplasm] ⇌ L-Aspartate [cytosol] + H+ [cytosol]. L-aspartate transport in via proton symport (periplasm), no gene assigned. MetaNetX MNXR96106.
- L-Aspartate [periplasm] + 2 H+ [periplasm] → L-Aspartate [cytosol] + 2 H+ [cytosol]. Aspartate transport via proton symport (2 H) (periplasm), encoded by dctA [S4207]. Rhea 29288, 29289; MetaNetX MNXR96104.
- L-Aspartate [periplasm] + 3 H+ [periplasm] → L-Aspartate [cytosol] + 3 H+ [cytosol]. L-asparate transport via proton symport (3 H) (periplasm), encoded by dcuA [S4559] or dcuB [S3630]. MetaNetX MNXR96105.
- L-Aspartate [periplasm] + H+ [periplasm] → L-Aspartate [cytosol] + H+ [cytosol]. L-aspartate transport in via proton symport (periplasm), encoded by gltP [S3604]. MetaNetX MNXR96106.
- ATP [cytosol] + Cys Gly [periplasm] + H2O [cytosol] → ADP [cytosol] + Cys Gly [cytosol] + H+ [cytosol] + Phosphate [cytosol]. L-Cysteinylglycine (Cys-Gly) transport via ABC system (periplasm), encoded by dppA [S4191] and dppB [S4192] and dppC [S4193] and dppD [S4194] and dppF [S4195]. MetaNetX MNXR96656.
- ATP [cytosol] + Choline [periplasm] + H2O [cytosol] → ADP [cytosol] + Choline [cytosol] + H+ [cytosol] + Phosphate [cytosol]. Choline transport via ABC system (periplasm), encoded by yehW [S2342] and yehX [S2343] and yehY [S2344] and yehZ [S2345]. Rhea 38715, 38718; MetaNetX MNXR96691.
- Beta-Alanine [periplasm] + H+ [periplasm] → Beta-Alanine [cytosol] + H+ [cytosol]. Beta-alanine transport in via proton symport (periplasm), encoded by cycA [S4543]. Rhea 29460, 29459; MetaNetX MNXR96212.
- N,N'-diacetylchitobiose [periplasm] + Phosphoenolpyruvate [cytosol] → Diacetylchitobiose-6-phosphate [cytosol] + Pyruvate [cytosol]. Chitobiose transport via PEP:Pyr PTS (periplasm), encoded by ptsI [S2617]. MetaNetX MNXR138170.
- Biotin [periplasm] + H+ [periplasm] → Biotin [cytosol] + H+ [cytosol]. Biotin transport via proton symport (periplasm), no gene assigned. MetaNetX MNXR96334.
- ATP [cytosol] + Butanesulfonate [periplasm] + H2O [cytosol] → ADP [cytosol] + Butanesulfonate [cytosol] + H+ [cytosol] + Phosphate [cytosol]. Butanesulfonate transport via ABC system (periplasm), encoded by (ycbO [S1000] and ycbE [S0994] and ssuC) or (tauA [S0274] and tauB [S0273] and tauC [S0272]). MetaNetX MNXR96350.
- ATP [cytosol] + D-Cysteine [periplasm] + H2O [cytosol] → ADP [cytosol] + D-Cysteine [cytosol] + H+ [cytosol] + Phosphate [cytosol]. D-cysteine uptake via ABC system (periplasm), no gene assigned. MetaNetX MNXR96996.
- Deoxyguanosine [periplasm] + H+ [periplasm] → Deoxyguanosine [cytosol] + H+ [cytosol]. Deoxyguanosine transport in via proton symport (periplasm), encoded by nupG [S3164]. MetaNetX MNXR97325.
- Dihydroxyacetone [periplasm] ⇌ Dihydroxyacetone [cytosol]. Dihydroxyacetone transport via facilitated diffusion (periplasm), no gene assigned. MetaNetX MNXR97367.
- Cytidine [periplasm] + H+ [periplasm] → Cytidine [cytosol] + H+ [cytosol]. Cytidine transport in via proton symport (periplasm), encoded by nupC [S2598] or nupG [S3164]. Rhea 29986, 29984; MetaNetX MNXR97044.
- H+ [periplasm] + D-Lactate [periplasm] ⇌ H+ [cytosol] + D-Lactate [cytosol]. D-lactate transport via proton symport (periplasm), encoded by lldP [S4126] or yghK [S3215]. MetaNetX MNXR97838.
- Deoxyadenosine [periplasm] + H+ [periplasm] → Deoxyadenosine [cytosol] + H+ [cytosol]. Deoxyadenosine transport in via proton symport (periplasm), encoded by nupG [S3164] or nupC [S2598]. Rhea 29982, 29979; MetaNetX MNXR97080.
- D-Alanine [periplasm] + H+ [periplasm] → D-Alanine [cytosol] + H+ [cytosol]. D-alanine transport in via proton symport (periplasm), encoded by cycA [S4543]. Rhea 28903, 28904; MetaNetX MNXR97135.
- Meso-2,6-Diaminoheptanedioate [periplasm] + ATP [cytosol] + H2O [cytosol] → Meso-2,6-Diaminoheptanedioate [cytosol] + ADP [cytosol] + H+ [cytosol] + Phosphate [cytosol]. M-diaminopimelic acid ABC transport (periplasm), no gene assigned. MetaNetX MNXR97146.
- Deoxyinosine [periplasm] + H+ [periplasm] → Deoxyinosine [cytosol] + H+ [cytosol]. Deoxyinosine transport in via proton symport (periplasm), encoded by nupG [S3164]. Rhea 29971, 29972; MetaNetX MNXR97465.
- ATP [cytosol] + Coprogen [periplasm] + H2O [cytosol] → ADP [cytosol] + Coprogen [cytosol] + H+ [cytosol] + Phosphate [cytosol]. Coprogen transport via ABC system (periplasm), encoded by fhuB [S0148] and fhuC [S0146] and fhuD [S0147]. MetaNetX MNXR96873.
- Deoxycytidine [periplasm] + H+ [periplasm] → Deoxycytidine [cytosol] + H+ [cytosol]. Deoxycytidine transport in via proton symport (periplasm), encoded by nupC [S2598] or nupG [S3164]. Rhea 29975, 29976; MetaNetX MNXR97209.
- 2-Dehydro-3-deoxy-D-gluconate [periplasm] + H+ [periplasm] ⇌ 2-Dehydro-3-deoxy-D-gluconate [cytosol] + H+ [cytosol]. 2-dehydro-3-deoxy-D-gluconate transport via proton symport, reversible (periplasm), encoded by kdgT [S3762]. Rhea 29945, 29943; MetaNetX MNXR138207.
- H+ [periplasm] + D-Serine [periplasm] → H+ [cytosol] + D-Serine [cytosol]. D-serine transport in via proton symport (periplasm), encoded by cycA [S4543]. MetaNetX MNXR97798.
- Ethanolamine [periplasm] + H+ [periplasm] → Ethanolamine [cytosol] + H+ [cytosol]. Ethanolamine transport in via proton symport, no gene assigned. MetaNetX MNXR97975.
- ATP [cytosol] + Ethanesulfonate [periplasm] + H2O [cytosol] → ADP [cytosol] + Ethanesulfonate [cytosol] + H+ [cytosol] + Phosphate [cytosol]. Ethanesulfonate transport via ABC system (periplasm), encoded by ycbO [S1000] and ycbE [S0994] and ssuC. MetaNetX MNXR97977.
- Deoxyuridine [periplasm] + H+ [periplasm] → Deoxyuridine [cytosol] + H+ [cytosol]. Deoxyuridine transport in via proton symport (periplasm), encoded by nupG [S3164] or nupC [S2598]. Rhea 29970, 29969; MetaNetX MNXR97820.
- D-Fructose 6-phosphate [periplasm] + 2 Phosphate [cytosol] → D-Fructose 6-phosphate [cytosol] + 2 Phosphate [periplasm]. Fructose-6-phosphate transport via phosphate antiport (periplasm), encoded by uhpT [S3973]. MetaNetX MNXR99079.
- ATP [cytosol] + L-Carnitine [periplasm] + H2O [cytosol] → ADP [cytosol] + L-Carnitine [cytosol] + H+ [cytosol] + Phosphate [cytosol]. L-carnitine transport via ABC system (periplasm), encoded by proV [S2891] and proW [S2892] and proX [S2893]. Rhea 38719, 38722; MetaNetX MNXR96905.
- L-Carnitine [periplasm] + H+ [periplasm] ⇌ L-Carnitine [cytosol] + H+ [cytosol]. L-carnitine outward transport (H+ antiport), encoded by proP [S3618]. MetaNetX MNXR96907.
- L-Carnitine [periplasm] + Gamma-butyrobetaine [cytosol] → L-Carnitine [cytosol] + Gamma-butyrobetaine [periplasm]. Carnitine/butyrobetaine antiporter (periplasm), encoded by caiT [S0039]. Rhea 29427, 29430; MetaNetX MNXR96908.
- ATP [cytosol] + Crotonobetaine [periplasm] + H2O [cytosol] → ADP [cytosol] + Crotonobetaine [cytosol] + H+ [cytosol] + Phosphate [cytosol]. Crotonobetaine transport via ABC system (periplasm), encoded by proV [S2891] and proW [S2892] and proX [S2893]. MetaNetX MNXR96938.
- Crotonobetaine [periplasm] + H+ [periplasm] ⇌ Crotonobetaine [cytosol] + H+ [cytosol]. Cronobetaine outward transport (H+ antiport), encoded by proP [S3618]. MetaNetX MNXR96939.
- D-Fructose [periplasm] + Phosphoenolpyruvate [cytosol] → D-Fructose 6-phosphate [cytosol] + Pyruvate [cytosol]. Fructose transport via PEP:Pyr PTS (f6p generating) (periplasm), encoded by manX [S1526] and manY [S1525] and manZ [S1524] and ptsH [S2616] and ptsI [S2617]. MetaNetX MNXR99662.
- D-Fructose [periplasm] + Phosphoenolpyruvate [cytosol] → D-Fructose 1-phosphate [cytosol] + Pyruvate [cytosol]. D-fructose transport via PEP:Pyr PTS (periplasm), encoded by fruA [S2381] and fruB [S2383] and ptsH [S2616] and ptsI [S2617]. MetaNetX MNXR99661.
- L-Fucose [periplasm] + H+ [periplasm] ⇌ L-Fucose [cytosol] + H+ [cytosol]. L-fucose transport via proton symport (periplasm), encoded by fucP [S3010]. MetaNetX MNXR99703.
- Fumarate [periplasm] + 2 H+ [periplasm] → Fumarate [cytosol] + 2 H+ [cytosol]. Fumarate transport via proton symport (2 H) (periplasm), encoded by dctA [S4207]. Rhea 29332, 29334; MetaNetX MNXR99711.
- Fumarate [periplasm] + 3 H+ [periplasm] → Fumarate [cytosol] + 3 H+ [cytosol]. Fumarate transport via proton symport (3 H) (periplasm), encoded by dcuA [S4559] or dcuB [S3630] or dcuC [S0682]. MetaNetX MNXR99712.
- Enterochelin [cytosol] + H+ [periplasm] → Enterochelin [periplasm] + H+ [cytosol]. Enterochelin transport (secretion), encoded by ybdA [S0511]. Rhea 29435, 29438; MetaNetX MNXR99550.
- D-Glucose 6-phosphate [periplasm] + 2 Phosphate [cytosol] → D-Glucose 6-phosphate [cytosol] + 2 Phosphate [periplasm]. Glucose-6-phosphate transport via phosphate antiport (periplasm), encoded by uhpT [S3973]. MetaNetX MNXR99913.
- L-Galactonate [periplasm] + H+ [periplasm] → L-Galactonate [cytosol] + H+ [cytosol]. L-galactonate transport via proton symport (periplasm), encoded by yjiZ [S4657]. Rhea 28823, 28824; MetaNetX MNXR99958.
- D-Galactonate [periplasm] + H+ [periplasm] → D-Galactonate [cytosol] + H+ [cytosol]. D-galactonate transport via proton symport (periplasm), encoded by dgoT [S3998]. Rhea 29836, 29838; MetaNetX MNXR99960.
- D-Galactarate [periplasm] + H+ [periplasm] ⇌ D-Galactarate [cytosol] + H+ [cytosol]. D-galactarte transport via proton symport, reversible (periplasm), encoded by S2996 or yhaU [S3379]. MetaNetX MNXR99962.
- Galactitol [periplasm] + Phosphoenolpyruvate [cytosol] → Galactitol 1-phosphate [cytosol] + Pyruvate [cytosol]. Galactitol transport via PEP:Pyr PTS (periplasm), encoded by gatA [S2282] and gatB [S2281] and gatC [S2280] and ptsH [S2616] and ptsI [S2617]. MetaNetX MNXR100018.
- Fructoselysine [periplasm] + H+ [periplasm] → Fructoselysine [cytosol] + H+ [cytosol]. Fructoselysine transport via proton symport (periplasm), encoded by frlA. MetaNetX MNXR99656.
- D-Fructuronate [periplasm] + H+ [periplasm] ⇌ D-Fructuronate [cytosol] + H+ [cytosol]. D-fructuronate transport via proton symport, reversible (periplasm), encoded by gntP [S4455]. Rhea 28871, 28873; MetaNetX MNXR99658.
- D-Galacturonate [periplasm] + H+ [periplasm] ⇌ D-Galacturonate [cytosol] + H+ [cytosol]. D-galacturonate transport via proton symport, reversible (periplasm), encoded by exuT [S3340]. MetaNetX MNXR100020.
- ATP [cytosol] + D-Galactose [periplasm] + H2O [cytosol] → ADP [cytosol] + D-Galactose [cytosol] + H+ [cytosol] + Phosphate [cytosol]. D-galactose transport via ABC system (periplasm) (EC 3.6.3.17), encoded by mglA [S2363] and mglB [S2364] and mglC [S2362]. MetaNetX MNXR100023.
- ATP [cytosol] + L-Glutamate [periplasm] + H2O [cytosol] → ADP [cytosol] + L-Glutamate [cytosol] + H+ [cytosol] + Phosphate [cytosol]. L-glutamate transport via ABC system (periplasm) (EC 3.6.3.21), encoded by ybeJ [S0648] and gltJ [S0649] and gltK [S0650] and gltL [S0651]. Rhea 29038, 29035; MetaNetX MNXR100299.
- L-Glutamate [periplasm] + H+ [periplasm] ⇌ L-Glutamate [cytosol] + H+ [cytosol]. L-glutamate transport via proton symport, reversible (periplasm), encoded by gltP [S3604]. MetaNetX MNXR100300.
- 4-Aminobutanoate [cytosol] + L-Glutamate [periplasm] ⇌ 4-Aminobutanoate [periplasm] + L-Glutamate [cytosol]. 4-aminobutyrate/glutamate antiport (periplasm), encoded by xasA [S1868]. Rhea 28919, 28920; MetaNetX MNXR100276.
- 4-Aminobutanoate [periplasm] + H+ [periplasm] → 4-Aminobutanoate [cytosol] + H+ [cytosol]. 4-aminobutyrate transport in via proton symport (periplasm), encoded by gabP [S2875]. Rhea 28916, 28917; MetaNetX MNXR94994.
- D-Galactose [periplasm] + H+ [periplasm] → D-Galactose [cytosol] + H+ [cytosol]. D-galactose transport in via proton symport (periplasm), encoded by galP [S3138]. Rhea 29019, 29022; MetaNetX MNXR100026.
- L-Glutamate [periplasm] + Sodium [periplasm] → L-Glutamate [cytosol] + Sodium [cytosol]. Na+/glutamate symport (periplasm), encoded by gltS [S4076]. Rhea 29034, 29033; MetaNetX MNXR100285.
- D-Glyceraldehyde [periplasm] ⇌ D-Glyceraldehyde [cytosol]. Glyceraldehyde facilitated diffusion (periplasm), encoded by glpF [S3742]. MetaNetX MNXR100311.
- ATP [cytosol] + Glycine betaine [periplasm] + H2O [cytosol] → ADP [cytosol] + Glycine betaine [cytosol] + H+ [cytosol] + Phosphate [cytosol]. Glycine betaine transport via ABC system (periplasm), encoded by yehW [S2342] and yehX [S2343] and yehY [S2344] and yehZ [S2345]. Rhea 32784, 32785; MetaNetX MNXR100314.
- Glycine betaine [periplasm] + H+ [periplasm] → Glycine betaine [cytosol] + H+ [cytosol]. Glycine betaine transport via proton symport (periplasm), encoded by proP [S3618]. MetaNetX MNXR100315.
- D-Glucosamine 6-phosphate [periplasm] + 2 Phosphate [cytosol] → D-Glucosamine 6-phosphate [cytosol] + 2 Phosphate [periplasm]. D-Glucosamine 6-phosphate transport via phosphate antiport (periplasm), encoded by uhpT [S3973]. MetaNetX MNXR100032.
- Guanine [periplasm] + H+ [periplasm] → Guanine [cytosol] + H+ [cytosol]. Guanine transport in via proton symport (periplasm), encoded by yicE [S4075]. MetaNetX MNXR100466.
- Guanine [periplasm] ⇌ Guanine [cytosol]. Guanine transport via diffusion (periplasm), no gene assigned. MetaNetX MNXR100465.
- Glycerol 3-phosphate [periplasm] + Phosphate [cytosol] → Glycerol 3-phosphate [cytosol] + Phosphate [periplasm]. Glycerol-3-phosphate : phosphate antiporter (periplasm), encoded by glpT [S2455]. Rhea 29016, 29015; MetaNetX MNXR100321.
- (R)-Glycerate [periplasm] + H+ [periplasm] ⇌ (R)-Glycerate [cytosol] + H+ [cytosol]. D-glycerate transport via proton symport, reversible (periplasm), encoded by S2996 or yhaU [S3379]. MetaNetX MNXR100322.
- D-Glucosamine [periplasm] + Phosphoenolpyruvate [cytosol] → D-Glucosamine 6-phosphate [cytosol] + Pyruvate [cytosol]. D-glucosamine transport via PEP:Pyr PTS (periplasm), encoded by manX [S1526] and manY [S1525] and manZ [S1524] and ptsH [S2616] and ptsI [S2617]. MetaNetX MNXR100034.
- Glycolate [periplasm] + H+ [periplasm] ⇌ Glycolate [cytosol] + H+ [cytosol]. Glycolate transport via proton symport, reversible (periplasm), encoded by lldP [S4126] or yghK [S3215]. Rhea 29414, 29413; MetaNetX MNXR100334.
- Glycolate [periplasm] + Sodium [periplasm] → Glycolate [cytosol] + Sodium [cytosol]. Glycolate transport via sodium symport (periplasm), encoded by yjcG [S3594]. MetaNetX MNXR100335.
- Glycine [periplasm] + H+ [periplasm] → Glycine [cytosol] + H+ [cytosol]. Glycine transport in via proton symport (periplasm), encoded by cycA [S4543]. Rhea 28901, 28902; MetaNetX MNXR100368.
- Glycine [periplasm] + H+ [periplasm] ⇌ Glycine [cytosol] + H+ [cytosol]. Glycine transport in via proton symport (periplasm), no gene assigned. Rhea 28901, 28902; MetaNetX MNXR100368.
- Guanosine [periplasm] + H+ [periplasm] → Guanosine [cytosol] + H+ [cytosol]. Guanosine transport in via proton symport (periplasm), encoded by nupG [S3164]. MetaNetX MNXR100434.
- ATP [cytosol] + H2O [cytosol] + L-Histidine [periplasm] → ADP [cytosol] + H+ [cytosol] + L-Histidine [cytosol] + Phosphate [cytosol]. L-histidine transport via ABC system (periplasm) (EC 3.6.3.21), encoded by hisJ [S2520] and hisM [S2518] and hisP [S2517] and hisQ [S2519]. Rhea 29893, 29894; MetaNetX MNXR100644.
- H+ [periplasm] + L-Histidine [periplasm] ⇌ H+ [cytosol] + L-Histidine [cytosol]. L-histidine reversible transport via proton symport (periplasm), encoded by aroP [S0111]. Rhea 37049, 37050; MetaNetX MNXR100645.
- H+ [periplasm] + L-Homoserine [cytosol] → H+ [cytosol] + L-Homoserine [periplasm]. L-homoserineserine efflux via proton symport, encoded by ybiF [S0806] or yigK [S3853]. Rhea 29004, 29003; MetaNetX MNXR100676.
- ATP [cytosol] + H2O [cytosol] + KDO(2)-lipid IV(A) [cytosol] → ADP [cytosol] + H+ [cytosol] + KDO(2)-lipid IV(A) [periplasm] + Phosphate [cytosol]. KDO(2)-lipid IV A transport via ABC system (periplasm), encoded by msbA [S0974]. Rhea 35248, 35249; MetaNetX MNXR100899.
- Hypoxanthine [periplasm] ⇌ Hypoxanthine [cytosol]. Hypoxanthine transport (periplasm), no gene assigned. MetaNetX MNXR100749.
- H+ [periplasm] + L-Lactate [periplasm] ⇌ H+ [cytosol] + L-Lactate [cytosol]. L-lactate reversible transport via proton symport (periplasm), encoded by lldP [S4126] or yghK [S3215]. Rhea 29418, 29415; MetaNetX MNXR101277.
- L-alanine-D-glutamate [periplasm] + H+ [periplasm] → L-alanine-D-glutamate [cytosol] + H+ [cytosol]. L-alanyl-D-glutamate transport in via proton symport (periplasm), encoded by ydgR [S1791] or dtpB or ybgH [S0601]. Rhea 35123, 35126; MetaNetX MNXR101004.
- L-alanine-L-glutamate [periplasm] + H+ [periplasm] → L-alanine-L-glutamate [cytosol] + H+ [cytosol]. L-alanyl-L-glutamate transport in via proton symport (periplasm), encoded by ydgR [S1791] or dtpB or ybgH [S0601]. Rhea 35131, 35132; MetaNetX MNXR101006.
- ATP [cytosol] + H2O [cytosol] + L-Isoleucine [periplasm] → ADP [cytosol] + H+ [cytosol] + L-Isoleucine [cytosol] + Phosphate [cytosol]. L-isoleucine transport via ABC system (periplasm), encoded by livF [S4291] and livG [S4290] and livH [S4288] and livJ [S4285] and livM [S4289]. Rhea 29820, 29819; MetaNetX MNXR100821.
- H+ [periplasm] + L-Isoleucine [periplasm] ⇌ H+ [cytosol] + L-Isoleucine [cytosol]. L-isoleucine reversible transport via proton symport (periplasm), encoded by brnQ [S0346]. MetaNetX MNXR100822.
- H+ [periplasm] + Lactose [cytosol] → H+ [cytosol] + Lactose [periplasm]. Lactose transport via proton aniport (periplasm), encoded by yeiO [S2384] or yabM [S0067] or ydeA [S1693]. Rhea 28864, 28866; MetaNetX MNXR101026.
- H+ [periplasm] + Indole [periplasm] ⇌ H+ [cytosol] + Indole [cytosol]. Indole transport via proton symport, reversible (periplasm), encoded by mtr [S3419]. Rhea 29228, 29227; MetaNetX MNXR100835.
- Myo-Inositol [periplasm] + Sodium [periplasm] → Myo-Inositol [cytosol] + Sodium [cytosol]. Na+/myo-inositol symporter (periplasm), encoded by yidK [S3986]. MetaNetX MNXR100840.
- ATP [cytosol] + H2O [cytosol] + L-Leucine [periplasm] → ADP [cytosol] + H+ [cytosol] + L-Leucine [cytosol] + Phosphate [cytosol]. L-leucine transport via ABC system (periplasm), encoded by (livF [S4291] and livG [S4290] and livH [S4288] and livJ [S4285] and livM [S4289]) or (livF [S4291] and livG [S4290] and livH [S4288] and livK [S4287] and livM [S4289]). Rhea 29810, 29808; MetaNetX MNXR101054.
- H+ [periplasm] + L-Leucine [periplasm] ⇌ H+ [cytosol] + L-Leucine [cytosol]. L-leucine reversible transport via proton symport (periplasm), encoded by brnQ [S0346]. MetaNetX MNXR101055.
- H+ [periplasm] + Inosine [periplasm] → H+ [cytosol] + Inosine [cytosol]. Inosine transport in via proton symport (periplasm), encoded by nupG [S3164]. Rhea 29965, 29964; MetaNetX MNXR100850.
- ATP [cytosol] + H2O [cytosol] + Isethionic acid [periplasm] → ADP [cytosol] + H+ [cytosol] + Isethionic acid [cytosol] + Phosphate [cytosol]. Isethionate transport via ABC system (periplasm), encoded by (tauA [S0274] and tauB [S0273] and tauC [S0272]) or (ycbO [S1000] and ycbE [S0994] and ssuC). MetaNetX MNXR100880.
- H+ [periplasm] + Lipoate [periplasm] → H+ [cytosol] + Lipoate [cytosol]. Lipoate transport via proton symport (periplasm), no gene assigned. MetaNetX MNXR101091.
- D-Gluconate [periplasm] + H+ [periplasm] ⇌ D-Gluconate [cytosol] + H+ [cytosol]. D-gluconate transport via proton symport, reversible (periplasm), encoded by gntP [S4455] or gntU [S4304] or gntT [S4327]. Rhea 28834, 28831; MetaNetX MNXR100209.
- D-Glucarate [periplasm] + H+ [periplasm] ⇌ D-Glucarate [cytosol] + H+ [cytosol]. D-glucarate transport via proton symport, reversible (periplasm), encoded by yhaU [S3379] or S2996. MetaNetX MNXR100221.
- 2 H+ [periplasm] + D-Malate [periplasm] → 2 H+ [cytosol] + D-Malate [cytosol]. D-Malate transport via proton symport (2 H) (periplasm), encoded by dctA [S4207]. Rhea 28715, 28716; MetaNetX MNXR101340.
- ATP [cytosol] + H2O [cytosol] + Maltohexaose [periplasm] → ADP [cytosol] + H+ [cytosol] + Maltohexaose [cytosol] + Phosphate [cytosol]. Maltohexaose transport via ABC system (periplasm), encoded by malE [S3560] and malF [S3559] and malG [S3558] and malK [S3561]. MetaNetX MNXR101353.
- D-Glucuronate [periplasm] + H+ [periplasm] ⇌ D-Glucuronate [cytosol] + H+ [cytosol]. D-glucuronate transport via proton symport, reversible (periplasm), encoded by kdgT [S3762] or exuT [S3340]. Rhea 28956, 28958; MetaNetX MNXR100234.
- ATP [cytosol] + H2O [cytosol] + Maltopentaose [periplasm] → ADP [cytosol] + H+ [cytosol] + Maltopentaose [cytosol] + Phosphate [cytosol]. Maltopentaose transport via ABC system (periplasm), encoded by malE [S3560] and malF [S3559] and malG [S3558] and malK [S3561]. MetaNetX MNXR101355.
- ATP [cytosol] + H2O [cytosol] + D-Methionine [periplasm] → ADP [cytosol] + H+ [cytosol] + D-Methionine [cytosol] + Phosphate [cytosol]. D-methionine transport via ABC system (periplasm), encoded by yaeE [S0191] and abc [S0192] and yaeC [S0190]. Rhea 29770, 29767; MetaNetX MNXR101472.
- ATP [cytosol] + H2O [cytosol] + Maltotriose [periplasm] → ADP [cytosol] + H+ [cytosol] + Maltotriose [cytosol] + Phosphate [cytosol]. Maltotriose transport via ABC system (periplasm) (EC 3.6.3), encoded by malE [S3560] and malF [S3559] and malG [S3558] and malK [S3561]. MetaNetX MNXR101358.